UDP-glucose/iron transport system permease protein
KEGG ortholog K02069
Symbol: STAR2, fetB

[Functional classification]
  KEGG Orthology (KO) > Brite Hierarchies > Protein families: signaling and cellular processes > Transporters
  Transporters > ABC transporters, prokaryotic type > Saccharide, polyol, and lipid transporters > UDP-glucose/iron transporter

[Genes in model organisms]
  Arabidopsis thaliana (thale cress): ALS3
  Escherichia coli K-12 MG1655: fetB
  Bacillus subtilis subsp. subtilis 168: yjkA
  Mycobacterium tuberculosis H37Rv: Rv3000
  Synechocystis sp. PCC 6803: slr1647

[Cross-references]
  COG: COG0390
  TC: 3.A.1.139

[References]
  Larsen PB et al. ALS3 encodes a phloem-localized ABC transporter-like protein that is required for aluminum tolerance in Arabidopsis. Plant J 41:353-63 (2005) doi:10.1111/j.1365-313X.2004.02306.x
  Huang CF et al. A bacterial-type ABC transporter is involved in aluminum tolerance in rice. Plant Cell 21:655-67 (2009) doi:10.1105/tpc.108.064543
  Nicolaou SA et al. Overexpression of fetA (ybbL) and fetB (ybbM), Encoding an Iron Exporter, Enhances Resistance to Oxidative Stress in Escherichia coli. Appl Environ Microbiol 79:7210-9 (2013) doi:10.1128/AEM.02322-13
